Organism: Arabidopsis thaliana
Source: AGRIS AtRegNet

Targets (3):
- ATE2F2 (AT1G47870), winged-helix DNA-binding transcription factor family protein: direct, Taylor-Teeples et al. 2014, PMID 25533953
- KNAT7 (AT1G62990), homeobox knotted-like protein: direct, Taylor-Teeples et al. 2014, PMID 25533953
- LAC17 (AT5G60020), laccase 17: direct, Taylor-Teeples et al. 2014, PMID 25533953

Regulon: AT1G44830 regulon
Regulator gene: Integrase-type DNA-binding superfamily protein
